NK cell chemotaxis
Atlas of Inflammation Resolution. Organism: Homo sapiens.

Interactions:
1. CXCL1 activates CXCR2 [naturalkillercells] (PMID 2970963, 22633458)
2. CXCR2 [naturalkillercells] => G proteins [naturalkillercells] (PMID 18711432)
3. G proteins [naturalkillercells] activates GNA [naturalkillercells] (PMID 26635408, 31292161)
4. G proteins [naturalkillercells] activates s157 [naturalkillercells] (PMID 26635408, 31292161)
5. GNA [naturalkillercells] inhibits cyclic AMP [naturalkillercells] (PMID 31096719)
6. s157 [naturalkillercells] activates s310 [naturalkillercells]
7. PIP2 [naturalkillercells] activates IP3 [naturalkillercells] (catalysed by s310 [naturalkillercells]; PMID 31292161)
8. PIP2 [naturalkillercells] activates DAG [naturalkillercells] (catalysed by s310 [naturalkillercells]; PMID 31292161)
9. IP3 [naturalkillercells] activates Ca2+ [naturalkillercells] (PMID 7511641)
10. Ca2+ [naturalkillercells] may activate cell motility [naturalkillercells] (PMID 15992538)
11. DAG [naturalkillercells] activates protein kinases C [naturalkillercells]
12. protein kinases C [naturalkillercells] may activate regulation of acute inflammatory response [naturalkillercells]
13. CXCL2 activates CXCR2 [naturalkillercells] (PMID 2078213, 22633458)
14. CXCL3 activates CXCR2 [naturalkillercells] (PMID 22633458)
15. CXCL5 activates CXCR2 [naturalkillercells] (PMID 22633458)
16. CXCL8 activates CXCR1 [naturalkillercells] (PMID 3260265)
17. CXCL8 activates CXCR2 [naturalkillercells] (PMID 22633458)
18. CXCR1 [naturalkillercells] => G proteins [naturalkillercells] (PMID 18711432)
19. CXCL9 activates CXCR3 [naturalkillercells] (PMID 9143704)
20. CXCR3 [naturalkillercells] may activate nk cell response [naturalkillercells] (PMID 27807435)
21. CXCR3 [naturalkillercells] => G proteins [naturalkillercells] (PMID 18711432)
22. CXCL10 activates CXCR3 [naturalkillercells] (PMID 22633458)
23. CCL3 activates CCR1 [naturalkillercells] (PMID 9143704)
24. CCR1 [naturalkillercells] may activate nk cell response [naturalkillercells] (PMID 27807435)
25. CCR1 [naturalkillercells] => G proteins [naturalkillercells] (PMID 18711432)
26. CCL5 [secreted] activates CCR1 [naturalkillercells] (PMID 9143704)
27. CXCL11 activates CXCR3 [naturalkillercells] (PMID 22633458)
28. CX3CL1 activates CX3CR1 [naturalkillercells] (PMID 11238035, 22633458)
29. CX3CR1 [naturalkillercells] => G proteins [naturalkillercells] (PMID 18711432)
30. CCL7 activates CCR1 [naturalkillercells] (PMID 9143704)
31. CCL19 activates CCRL2 [naturalkillercells] (PMID 20002784)
32. CXCL6 activates CXCR1 [naturalkillercells] (PMID 9164944)
33. CXCL6 activates CXCR2 [naturalkillercells] (PMID 22633458)
34. MIF activates CXCR2 [naturalkillercells] (PMID 22633458)
35. CCL16 activates CCR1 [naturalkillercells] (PMID 24218476)
36. CCL3L1 activates CCR1 [naturalkillercells]
37. CCL14 activates CCR1 [naturalkillercells] (PMID 22633458)
38. CCL26 activates CX3CR1 [naturalkillercells] (PMID 22633458)
39. CCL23 activates CCR1 [naturalkillercells] (PMID 24218476)
40. CCL15 activates CCR1 [naturalkillercells] (PMID 22633458)
41. CCL28 activates CCR10 [naturalkillercells] (PMID 24218476)
42. CCR10 [naturalkillercells] may activate nk cell response [naturalkillercells] (PMID 27807435)
43. CCR10 [naturalkillercells] => G proteins [naturalkillercells] (PMID 18711432)
44. CCL27 activates CCR10 [naturalkillercells] (PMID 24218476)
45. CCL8 activates CCR1 [naturalkillercells] (PMID 9143704)
46. CXCL13 activates CXCR3 [naturalkillercells] (PMID 22633458)
47. CXCL16 activates CXCR6 [naturalkillercells] (PMID 24218476)
48. CXCR6 [naturalkillercells] => G proteins [naturalkillercells] (PMID 18711432)
49. Dimethyl Fumarate may activate CCR10 [naturalkillercells] (PMID 27807435)
50. Dimethyl Fumarate may activate CXCR3 [naturalkillercells] (PMID 27807435)
51. Glatiramer Acetate may activate CCR10 [naturalkillercells] (PMID 27807435)
52. Glatiramer Acetate may activate CCR1 [naturalkillercells] (PMID 27807435)
53. Monomethyl Fumarate may activate CCR10 [naturalkillercells] (PMID 27807435)
54. Monomethyl Fumarate may activate CXCR3 [naturalkillercells] (PMID 27807435)
55. ATP [naturalkillercells] => cyclic AMP [naturalkillercells] (PMID 26635408)
56. PRKCA:Ca:4xPS [naturalkillercells] activates regulation of actin cytoskeleton reorganization [naturalkillercells]

Genes: CXCL1, CXCL2, CXCL3, CXCL5, CXCL8, CXCL9, CXCL10, CCL3, CCL5, CXCL11, CX3CL1, CCL7, CCL19, CXCL6, MIF, CCL16, CCL3L1, CCL14, CCL26, CCL23, CCL15, CCL28, CCL27, CCL8, CXCL13, CXCL16, CXCR3, CCR1, PLCG1, PLCG2, PRKCA

Small molecules and drugs: Dimethyl Fumarate, Glatiramer Acetate, Monomethyl Fumarate, ATP, cyclic AMP, PIP2, IP3, DAG, Ca2+, 4xPS

Outcomes and processes: regulation of acute inflammatory response, regulation of actin cytoskeleton reorganization, cell motility, nk cell response